IGF2 effects on colonic epithelia
A new link between epigenetic progenitor lesions in cancer and the dynamics of signal transduction. Winston Timp, et al. Cell Cycle. 2009 Feb 1;8(3):383-390. PMC6275123, F4

Model of IGF2 effects on colonic epithelia. (A) With normal, monoallelic expression of IGF2, the IGF1R receptor acts to stimulate growth and inhibits apoptosis (through CARD11) and differentiation (through GSK3p). This is coupled to the Wnt pathway, as they both inhibit GSK3p. (B) In the case of LOI of Igf2, the biallelic expression of Igf2 leads to more IGF1R expression, as well as a reinforcement of the growth pathway while inhibiting the differentiation and apoptotic pathways. (C) However, when an inhibitor of IGF1R action is applied, these pathways are curtailed, leading to an increase in apoptotic pathways and reestablishment of the differentiation equilibrium.

Possible Mus musculus genes, matched automatically to the figure's text: Igf2, Gsk3b, Igf1r
